Cell division control protein 42 homolog (CDC42, UniProt P60953)

Organism: Homo sapiens

Function:
Plasma membrane-associated small GTPase which cycles between an active GTP-bound and an inactive GDP-bound state. In active state binds to a variety of effector proteins to regulate cellular responses. Involved in epithelial cell polarization processes. Causes the formation of thin, actin-rich surface projections called filopodia

Reactions it takes part in:
Cell division control protein 42 homolog + Serine/threonine-protein kinase PAK 1 => Cell division control protein 42 homolog + Serine/threonine-protein kinase PAK 1

Regulation:
RalA-binding protein 1 inhibits (-) Cell division control protein 42 homolog
Proto-oncogene tyrosine-protein kinase Src activates (+) Cell division control protein 42 homolog
Cell division control protein 42 homolog activates (+) Mitogen-activated protein kinase kinase kinase 1
Cell division control protein 42 homolog activates (+) Mitogen-activated protein kinase kinase kinase 9
Ras-related C3 botulinum toxin substrate 1 activates (+) Cell division control protein 42 homolog
Cell division control protein 42 homolog activates (+) Ras-related C3 botulinum toxin substrate 1